Inflammatory Pathophysiology as a Contributor to Myeloproliferative Neoplasms
Inflammatory Pathophysiology as a Contributor to Myeloproliferative Neoplasms. Daniel Arthur Corpuz Fisher, et al. Front Immunol. 2021;12:683401. PMC8204249, F5

Transmission of JAK/STAT and NFκB pathway activation from malignant to non-malignant cells. (A) Malignant hematopoietic MPN cells transmit NFκB signaling activation to non-malignant cells, according to the hypothesized mechanism described by Kleppe et al. () MPN driver mutations produce hyperactive JAK2, leading to overproduction of cytokines, including IL-6. IL-6 receptor activation (in non-malignant cells) activates JAK2 and STAT3, which are required for maximal non-cell-autonomous NFκB activation in non-malignant cells. STAT3 shares multiple target genes with NFκB. NFκB mediated transcription requires BET bromeodomain proteins (BRDs) as cofactors, and therefore is subject to inhibition by the BRD inhibitor JQ1. (B) Active cytokine receptor signaling (such as from MPL or IL-6R) in malignant cells activates JAK2 and phospho-STATs 3 and 5, which co-activate multiple target genes along with NFκB. Among JAK2/STAT3,5 and NFκB co-induced targets are genes encoding several cytokines overproduced in MPNs: TNF, CCL3 (MIP-1α), CCL4 (MIP-1β), IL-6, IL-8, IL-1α, and IL-1β (, , , , ). IL-6 and IL-8 (bold) can activate JAK2/STAT3,5 signaling in non-mutant cells. These cytokines in turn act non-cell-autonomously on the endothelial cells of blood vessels (BV), mesenchymal stromal cells (MSC), and endosteal cells in the bone marrow. MSC are sources of SCF and IL-6 and endosteal cells are sources of TPO, which can activate JAK2/STAT3,5 signaling non-cell-autonomously (also see ). (C) Malignant neutrophils (PMN) in MPNs can produce IL-1α, and IL-1β, while malignant monocytes produce IL-6, IL-8, and TNF. TNF, IL-1α, and IL-1β, can activate NFκB signaling in endothelial cells of blood vessels (BV), leading them to release SCF and IL-6. These cytokines can combine with IL-6 and IL-8 secreted by malignant monocytes to produce activated JAK2/STAT3,5 signaling in both malignant and non-malignant cells.

Candidate Homo sapiens genes, from OCR of the figure and alias matching: JAK2, TNF, MSC, CCL4, CCL3, IL1B, TPO
